Relations of Homo sapiens RCHY1 in Comparative Toxicogenomics Database, through Pathway Commons
Pathway Commons computed the links between genes from records about chemicals. Many just mean that two genes share a chemical or a treatment in the cited papers.

RCHY1 changes the state of TP63 [PMID 23271742].
RCHY1 is affected by Arsenic [PMID 25304211]; Arsenic Trioxide [PMID 23271742]; CGP 52608 [PMID 28238834]; Copper [PMID 30911355]; Lactic Acid [PMID 30851411]; N(alpha)-methyl-L-tryptophan [PMID 31054353]; N,N-diethyl-m-toluamide [PMID 28991164]; Resveratrol [PMID 23557933]; Selenium [PMID 19244175]; Vitamin E [PMID 19244175]; aflatoxin B1 [PMID 27153756]; all-trans-retinoic acid [PMID 33167477]; bisphenol A [PMID 29275510]; butanal [PMID 26079696]; cadmium atom [PMID 35301059]; chelator [PMID 30911355]; cobalt dichloride [PMID 19376846]; copper(II) sulfate [PMID 19549813]; cyclosporin A [PMID 19770486, 25562108]; dicrotophos [PMID 28302478]; fipronil [PMID 28991164]; formaldehyde [PMID 20655997]; methyl methanesulfonate [PMID 23649840, 26011545]; phenobarbital [PMID 19159669]; quercitrin [PMID 25193878].
RCHY1 is affected by sodium arsenite [PMID 28589171, 29319823]; valproic acid [PMID 17963808, 23179753, 25979313, 28001369, 29154799]; vanadyl sulfate [PMID 16330358].
RCHY1 is in a complex with RORA.